Possible Homo sapiens genes, matched automatically to the figure's text: SHH, SMO, PTCH1, GLI1, GLI2, GLI3

Caption: Sonic Hedgehog Pathway
Paper: Sonic Hedgehog Signalling Pathway and Ameloblastoma – A Review. Pallavi Mishra, et al. J Clin Diagn Res. 2015 Nov;9(11):ZE10-ZE13. PMC4668540, [Table/Fig-1]:
Pathway figure: Sonic Hedgehog Pathway
